Possible Drosophila melanogaster genes, matched automatically to the figure's text: Src64B, Rac1, ras, Raf, dia, yki

Caption: A model for Src-induced tumorigenesis by JNK-dependent Hippo pathway regulation. A cell with elevated Src expression activates the Rac-Dia and the Ras-MAPK pathways, which cooperate to cause Yki activation through the Hippo pathway. At the same time, Src activates JNK signalling that causes propagation of Yki activity to neighbouring cells (left, non-autonomous growth). Blocking JNK signalling in a Src-expressing cell cancels the propagation of Yki activity and leads to autonomous activation of Yki (right, autonomous growth). See text for details. MAPK, mitogen-activated protein kinase.
Paper: Src controls tumorigenesis via JNK-dependent regulation of the Hippo pathway in Drosophila. Masato Enomoto, et al. EMBO Rep. 2013 Jan;14(1):65-72. PMC3537139, F5
Pathway figure: A model for Src-induced tumorigenesis by JNK-dependent Hippo pathway regulation
